Automatic matches of the figure's words to Homo sapiens gene names (unchecked): COL1A2, ITGB3, THY1

Caption: Functional interaction (FI) between 10 most upregulated and 10 most downregulated genes that belongs to the “cell differentiation”, “cell growth”, “cell maturation” and “cell development” GO BP terms as well as “signaling pathways regulating pluripotency of stem cells” KEGG pathway. In following figure “->“ stands for activating/catalyzing, “-” for FIs extracted from complexes or inputs.
Paper: New Gene Markers Expressed in Porcine Oviductal Epithelial Cells Cultured Primary In Vitro Are Involved in Ontological Groups Representing Physiological Processes of Porcine Oocytes. Magdalena Kulus, et al. Int J Mol Sci. 2021 Feb;22(4):2082. PMC7923230, F7
Pathway figure: New Gene Markers Expressed in Porcine Oviductal Epithelial Cells Cultured Primary In Vitro Are Involved in Ontological Groups Representing Physiological Processes of Porcine Oocytes
